Cep152 (MGI:MGI:2139083)
Organism: Mus musculus
Type: Gene Ontology causal activity model

Other statements:
- Cep152 (located in centrosome (part of cerebral cortex; part of neural stem cell)) [PMID 26158450]